Pathway figure: A simplified model for the effect of ATM inhibitor on GICs which have limited NHEJ repair
Paper: Increased sensitivity to ionizing radiation by targeting the homologous recombination pathway in glioma initiating cells. Yi Chieh Lim, et al. Mol Oncol. 2014 Dec;8(8):1603-1615. PMC5528585, F6
Text mining of the figure suggests these Homo sapiens genes: PRKDC, ENG, RAD51, ATM

Caption: A simplified model for the effect of ATM inhibitor on GICs which have limited NHEJ repair. Post‐surgical radiotherapy triggers ATM and DNA‐PKcs activation during early DNA DSB responses and initiates a signalling cascade. While NPC relies primarily NHEJ to repair DNA DSB, GICs employ HR through ATM activation. The presence of ATMi renders G2‐checkpoint activation ineffective and prevents HR repair in GICs. Whilst allowing NPCs to compensate through NHEJ repair. GICs relatively low NHEJ activity prevents them from DNA DSB repair compensation. Consequently the ATMi treatment results in the increased cell death of GICs.
